Enzyme: alpha-bisabolene synthase
EC 4.2.3.38
Class: Lyases > Carbon-oxygen lyases > Acting on phosphates
Systematic name: (2E,6E)-farnesyl-diphosphate diphosphate-lyase [(E)-alpha-bisabolene-forming]
Also called: bisabolene synthase

[Reaction]
- (2E,6E)-farnesyl diphosphate = (E)-alpha-bisabolene + diphosphate

[Reactions in KEGG]
- trans,trans-Farnesyl diphosphate <=> (E)-alpha-Bisabolene + Diphosphate (R08370)

[Substrates]
- (2E,6E)-farnesyl diphosphate

[Products]
- (E)-alpha-bisabolene; diphosphate

[Pathways]
- Sesquiterpenoid and triterpenoid biosynthesis (map00909)
- Metabolic pathways (map01100)
- Biosynthesis of secondary metabolites (map01110)

[Comment]
- This cytosolic sesquiterpenoid synthase requires a divalent cation cofactor (Mg2+ or, to a lesser extent, Mn2+) to neutralize the negative charge of the diphosphate leaving group. While unlikely to encounter geranyl diphosphate (GDP) in vivo as it is localized to plastids, the enzyme can use GDP as a substrate in vitro to produce (+)-(4R)-limonene [cf. EC 4.2.3.20, (R)-limonene synthase]. The enzyme is induced as part of a defense mechanism in the grand fir Abies grandis as a response to stem wounding.

[Orthologs]
- alpha-bisabolene synthase (K14177)

[History]
- EC 4.2.3.38 created 2009

[References]
- Bohlmann J et al. Terpenoid-based defenses in conifers: cDNA cloning, characterization, and functional expression of wound-inducible (E)-alpha-bisabolene synthase from grand fir (Abies grandis). Proc Natl Acad Sci U S A 95:6756-61 (1998) PMID:9618485
